Isocorypalmine (cpd02545) in ModelSEED biochemistry

formula C20H23NO4, charge 0, mass 341.0; SMILES COc1cc2c(cc1O)[C@@H]1Cc3ccc(OC)c(OC)c3CN1CC2; InChIKey KDFKJOFJHSVROC-INIZCTEOSA-N

Synonyms: (13aS)-3,9,10-trimethoxy-5,8,13,13a-tetrahydro-6H-isoquino[3,2-a]isoquinolin-2-ol; (13aS)-5, 8,13,13a-tetrahydro-3, 9,10-trimethoxy-6H-dibenzo [a, g] quinolizin-2-ol; (13aS)-5,8,13,13a-Tetrahydro-3,9,10-trimethoxy-6H-dibenzo[a,g]quinolizin-2-ol; (13aS)-5,8,13,13a-tetrahydro-3,9,10-trimethoxy-6H- Dibenzo[a,g]quinolizin-2-ol; (13aS)-5,8,13,13a-tetrahydro-3,9,10-trimethoxy-6H-Dibenzo[a,g]quinolizin-2-ol; (13aS)-5,8,13,13a-tetrahydro-3,9,10-trimethoxy-6H-dibenzo[a,g]quinolizin-2-ol; (S)-tetrahydrocolumbamine; (S)-Tetrahydrocolumbamine

KEGG C04118; MetaCyc S-TETRAHYDROCOLUMBAMINE; ChEBI 17772

Formed in:
- S-Adenosyl-L-methionine + (S)-Scoulerine <=> S-Adenosyl-homocysteine + H+ + Isocorypalmine (rxn02713, EC 2.1.1.117)
Consumed in:
- 2 O2 + H+ + Isocorypalmine => 2 H2O2 + Columbamine (rxn02642, EC 1.3.3.8)
- S-Adenosyl-L-methionine + Isocorypalmine <=> S-Adenosyl-homocysteine + H+ + Tetrahydropalmatine (rxn02857, EC 2.1.1.89)
- NADPH + O2 + H+ + Isocorypalmine => 2 H2O + NADP + (S)-Canadine (rxn03051, EC 1.14.21.5)
- O2 + Isocorypalmine + Reduced flavin <=> 2 H2O + H+ + (S)-Canadine + Flavin (rxn41547, EC 1.14.19.68)
- O2 + Isocorypalmine + reduced [NADPH--hemoprotein reductase] <=> 2 H2O + H+ + (S)-Canadine + oxidized [NADPH--hemoprotein reductase] (rxn49413)